Target: ACVR2A
Organism: Homo sapiens
Identifier: P27037
Protein name: Activin receptor type-2A

Regulation collected from pathway and interaction resources:
INHBA (Inhibin beta A chain) activates ACVR2A [BioGRID, CellCall, CellTalkDB, DIP, DLRP, EMBRACE, Fantom5, Guide2Pharma, HINT, HPMR, HPRD, KEGG, Ramilowski2015, SIGNOR, STRING, Wang, connectomeDB2020, iTALK, scConnect; PMID 11266510, 12466190, 10746731, 24018044, 9605406, 35643319, 8389764, 11266516, 11, 1646080]
BMP2 (Bone morphogenetic protein 2) activates ACVR2A [BioGRID, CellTalkDB, DIP, DLRP, EMBRACE, Guide2Pharma, HINT, InnateDB, Ramilowski2015, STRING, connectomeDB2020, iTALK; PMID 20959140, 16672363, 21702718, 10880444, 25938661, 17295905, 17483092, 18070108]
INHBB (Inhibin beta B chain) activates ACVR2A [CellCall, CellTalkDB, DLRP, EMBRACE, Fantom5, Guide2Pharma, HINT, HPMR, HPRD, Ramilowski2015, STRING, Wang, connectomeDB2020, iTALK, scConnect; PMID 1246619011266510, 12466190, 28126904, 33961781, 11266516, 11]
BMP7 (Bone morphogenetic protein 7) activates ACVR2A [BioGRID, CellTalkDB, DLRP, EMBRACE, Fantom5, Guide2Pharma, HINT, HPMR, HPRD, Ramilowski2015, SIGNOR, STRING, Wang, connectomeDB2020, iTALK; PMID 12667445, 7790373, 9748228, 18070108]
GDF2 (Growth/differentiation factor 2) activates ACVR2A [CellTalkDB, Fantom5, Guide2Pharma, HINT, Ramilowski2015, STRING, Wang, connectomeDB2020, iTALK; PMID 22622516, 17311849, 22718755, 19996292]
ACVRL1 (Activin receptor type-1-like) acts on ACVR2A [Cellinker, DIP, HINT, HPRD, Wang; PMID 30761306, 10187774, 8612709]
BMP15 (Bone morphogenetic protein 15) acts on ACVR2A [CellTalkDB, DLRP, Ramilowski2015, connectomeDB2020, iTALK; PMID 26198319, 27252362, 2419820]
INHBC (Inhibin beta C chain) activates ACVR2A [CellCall, CellPhoneDB, CellTalkDB, DLRP, EMBRACE, Fantom5, HPRD, Ramilowski2015, Wang, connectomeDB2020, iTALK; PMID 12651901, 22710174]
LEFTY2 (Left-right determination factor 2) acts on ACVR2A [CellTalkDB, Cellinker, Reactome; PMID 32196115, 11952836]
BMP10 (Bone morphogenetic protein 10) activates ACVR2A [CellTalkDB, DLRP, EMBRACE, Fantom5, Guide2Pharma, HPMR, Ramilowski2015, Wang, connectomeDB2020, iTALK; PMID 16049014]
BMP3 (Bone morphogenetic protein 3) acts on ACVR2A [DLRP, STRING, iTALK; PMID 27252362]
BMP4 (Bone morphogenetic protein 4) activates ACVR2A [Baccin2019, DLRP, EMBRACE, Guide2Pharma, iTALK; PMID 20959140]
BMP6 (Bone morphogenetic protein 6) activates ACVR2A [CellTalkDB, DLRP, EMBRACE, Fantom5, Guide2Pharma, HPRD, Ramilowski2015, STRING, connectomeDB2020, iTALK; PMID 10504300]
BMP8A (Bone morphogenetic protein 8A) activates ACVR2A [Guide2Pharma, connectomeDB2020; PMID 28465413]
CFC1 (Cryptic protein) acts on ACVR2A [CellTalkDB, Reactome; PMID 32196115]
CRIPTO (Protein Cripto) inhibits (majority of sources) or activates ACVR2A [CellTalkDB, EMBRACE, Fantom5, HPMR, Ramilowski2015, Reactome, SIGNOR, STRING, Wang, connectomeDB2020, iTALK; PMID 12682303]
GDF1 (Embryonic growth/differentiation factor 1) activates ACVR2A [CellTalkDB, Guide2Pharma, Reactome; PMID 24798330]
GDF11 (Growth/differentiation factor 11) activates ACVR2A [CellTalkDB, EMBRACE, Fantom5, HPMR, Ramilowski2015, Wang, connectomeDB2020, iTALK; PMID 12414726]
GDF5 (Growth/differentiation factor 5) activates ACVR2A [CellTalkDB, EMBRACE, Fantom5, HPRD, Ramilowski2015, Wang, connectomeDB2020, iTALK; PMID 8702914]
GDF7 (Growth/differentiation factor 7) activates ACVR2A [CellTalkDB, Fantom5, Guide2Pharma, HPMR, Ramilowski2015, Wang, connectomeDB2020, iTALK; PMID 16049014]
GDF9 (Growth/differentiation factor 9) activates ACVR2A [CellTalkDB, Cellinker, EMBRACE, Fantom5, Guide2Pharma, HPRD, Ramilowski2015, connectomeDB2020, iTALK; PMID 12135884]
INHA (Inhibin alpha chain) activates ACVR2A [CellTalkDB, DLRP, EMBRACE, Fantom5, Guide2Pharma, HPMR, Ramilowski2015, STRING, Wang, connectomeDB2020, iTALK, scConnect; PMID 12493742]
INHA+INHBA complex acts on ACVR2A [CellChatDB; PMID 15027884]
INHBE (Inhibin beta E chain) activates ACVR2A [CellCall, CellPhoneDB, CellTalkDB, EMBRACE, STRING, Wang, iTALK; PMID 22710174]
LEFTY1 (Left-right determination factor 1) acts on ACVR2A [CellTalkDB, Reactome; PMID 32196115]
NODAL (Nodal homolog) activates ACVR2A [CellCall, CellTalkDB, EMBRACE, Fantom5, HPMR, KEGG, Ramilowski2015, Reactome, STRING, Wang, connectomeDB2020, iTALK; PMID 11952836]
Signalling regulators without a cited paper, each inhibits ACVR2A: BAMBI [CellChatDB-cofactors]
Signalling regulators without a cited paper, each activates ACVR2A: BMP5 [DLRP, EMBRACE, Guide2Pharma, iTALK]; BMP8B [DLRP, Guide2Pharma, iTALK]; FRZB, FSTL1, SFRP1 [KEGG]; GDF10, GDF3 [Guide2Pharma]
FOXP3 (Forkhead box protein P3) regulates transcription of ACVR2A [HTRIdb; PMID 20554955]
hsa-miR-16 targets the mRNA of ACVR2A [miRTarBase; PMID 20216554]
hsa-miR-223-3p targets the mRNA of ACVR2A [miRTarBase; PMID 38851743]
hsa-miR-424-5p targets the mRNA of ACVR2A [miRTarBase; PMID 38851743]
microRNAs without a cited paper, each targets the mRNA of ACVR2A: hsa-miR-29b [miR2Disease]
Binding partners, no direction known: ACVR2A [DIP, HINT; PMID 8612709, 25368322, 29109273]; ACVR2B [HINT, InnateDB; PMID 12364468, 33961781]

Intercellular roles and location: adhesion, cell adhesion, cell surface, extracellular, intracellular, plasma membrane, plasma membrane transmembrane, receptor, transmembrane, transmembrane predicted
SIGNOR pathways: Multiple sclerosis